Organism: Homo sapiens

Receptors in cell-cell communication lists:
CXCR2 (C-X-C chemokine receptor type 2): listed by CellCall (via LIANA), CellChatDB (via LIANA), CellChatDB v2, CellPhoneDB (via LIANA), CellPhoneDB v5, CellTalkDB, Cellinker (via LIANA), ConnectomeDB2025, Guide to Pharmacology (via LIANA), ICELLNET (via LIANA), ICELLNET v2, Kirouac 2010 (via LIANA), LIANA consensus, LRdb, NicheNet v1, NicheNet v2, OmniPath ligrecextra, Pavlicev 2017, Qiao 2014, connectomeDB2020, iTALK; CXCL signalling; secreted signaling; KEGG: hsa04060; Signaling by Chemokines; ligand-receptor; Chemokine: CXC; secreted ligand; stimulation; cytokine; PMID 24218476, 1891716, 1379593, 11511101, 10188995, 15946947, 8940121, 15282370, 9464567, 8702798, 8626516, 8137938, 10699158, 23597562, 22904195, 9553055, 7559482, 9126332, 9195914, 8550564, 9485196, 8245475, 9725262, 10216072, 7592830, 10206993, 19190236, 12628493, 32610344, 8662882, 11350788
CXCR1 (C-X-C chemokine receptor type 1): listed by CellCall (via LIANA), CellChatDB (via LIANA), CellChatDB v2, CellPhoneDB (via LIANA), CellPhoneDB v5, CellTalkDB, Cellinker (via LIANA), ConnectomeDB2025, Guide to Pharmacology (via LIANA), ICELLNET (via LIANA), ICELLNET v2, LIANA consensus, LRdb, NicheNet v1, NicheNet v2, OmniPath ligrecextra, Pavlicev 2017, Qiao 2014, connectomeDB2020, iTALK; CXCL signalling; secreted signaling; KEGG: hsa04060; Signaling by Chemokines; ligand-receptor; Chemokine: CXC; secreted ligand; stimulation; cytokine; PMID 24218476, 1840701, 1379593, 8137938, 10188995, 15946947, 8940121, 15282370, 17197447, 10699158, 9195914, 10368283, 9485196, 8662882, 8550564, 8702798, 10206993, 37433790, 8245475, 9725262, 12628493, 9553055, 22262769, 11350788
ACKR1 (Atypical chemokine receptor 1): listed by CellChatDB (via LIANA), CellChatDB v2, CellPhoneDB (via LIANA), CellPhoneDB v5, CellTalkDB, Cellinker (via LIANA), ConnectomeDB2025, ICELLNET (via LIANA), ICELLNET v2, LIANA consensus, LRdb, NicheNet v2, OmniPath ligrecextra, Pavlicev 2017, Qiao 2014, connectomeDB2020; CXCL signalling; secreted signaling; Signaling by Chemokines; ligand-receptor; Chemokine: CXC; secreted ligand; PMID 26740381, 24218476, 22633458, 9921412, 17416748, 15358176, 10699158, 15720550, 7592830, 8132497, 8558064, 10206993, 9195930
SDC2 (Syndecan-2): listed by CellTalkDB, Cellinker (via LIANA), ConnectomeDB2025, ICELLNET v2, LIANA consensus, NicheNet v2, OmniPath ligrecextra, connectomeDB2020; Cell adhesion; secreted ligand; PMID 14527339
SDC1 (Syndecan-1): listed by CellTalkDB, Cellinker (via LIANA), ConnectomeDB2025, LIANA consensus, NicheNet v2, OmniPath ligrecextra, connectomeDB2020; secreted ligand; inferred from the human pair; PMID 12902511
ADRA2A (Alpha-2A adrenergic receptor): listed by CellTalkDB, LIANA consensus, LRdb, OmniPath ligrecextra; PMID 32196115
GRM7 (Metabotropic glutamate receptor 7): listed by CellTalkDB, LIANA consensus, LRdb, OmniPath ligrecextra; PMID 32196115
MTNR1A (Melatonin receptor type 1A): listed by CellTalkDB, LIANA consensus, LRdb, OmniPath ligrecextra; PMID 32196115
CD79A (B-cell antigen receptor complex-associated protein alpha chain): listed by CellTalkDB, LIANA consensus, OmniPath ligrecextra; PMID 32196115
KDR (Vascular endothelial growth factor receptor 2): listed by CellTalkDB, LIANA consensus, OmniPath ligrecextra; stimulation; PMID 32196115
SDC3 (Syndecan-3): listed by CellTalkDB, LIANA consensus, OmniPath ligrecextra; PMID 32196115
FUZ (Protein fuzzy homolog): listed by Pavlicev 2017
IL8RA: listed by Pavlicev 2017
NA: listed by iTALK; cytokine

Ligand: CXCL8
Protein name: Interleukin-8